Pathway figure: MAPK pathway activation selectively inhibits ASCL1-driven small cell lung cancer
Paper: PMC8528729
Automatic matches of the figure's words to Homo sapiens gene names (unchecked): NEUROD1, YAP1, POU2F3, ASCL1
